Terpendole I + 2 Dimethylallyl diphosphate <=> 20,21-Diprenylterpendole I + 2 Diphosphate
KEGG reaction R10369

Equation
Terpendole I + 2 Dimethylallyl diphosphate <=> 20,21-Diprenylterpendole I + 2 Diphosphate

Compounds
* Diphosphate (C00013, H4P2O7)
* Dimethylallyl diphosphate (C00235, C5H12O7P2)
* 20,21-Diprenylterpendole I (C20532, C37H51NO5)
* Terpendole I (C20543, C27H35NO5)

Substrate-product pairs
* 20,21-Diprenylterpendole I / Terpendole I (RC03153)

Pathways
* Indole diterpene alkaloid biosynthesis (map00403)
* Biosynthesis of secondary metabolites (map01110)

Orthologs
* dimethylallyldiphosphate transferase (LTME, K18394)
